Relations of Homo sapiens EEF1B2 in Comparative Toxicogenomics Database, through Pathway Commons
This database curates links between chemicals and genes. Its gene-to-gene pairs are inferred by rule, often only because both genes are linked to the same chemical, so the cited papers may not show a direct effect.

EEF1B2 has its expression controlled by FGF2 [PMID 37664457]; INS [PMID 28628672].
EEF1B2 has its state changed by ABCC1 [PMID 12018890, 23052202, 26598702]; AQP7 [PMID 11972053, 32406909]; AQP9 [PMID 11972053, 15336539, 16968895, 19100828, 19341753, 23563754 and 3 more]; AS3MT [PMID 28537708, 32406909]; CSF3 [PMID 22940758, 26598702]; CTSL [PMID 23968587, 32406909]; GSTO1 [PMID 16930657, 32406909]; OGA; PNP [PMID 12928150, 19248796, 32406909]; SLC2A1 [PMID 17064664, 26598702]; SLCO1B1 [PMID 16479312, 32406909].
EEF1B2 is affected by (+)-catechin [PMID 24763279]; 17beta-estradiol [PMID 27026707]; 2-methylcholine [PMID 21179406]; 3-isobutyl-1-methyl-7H-xanthine [PMID 28628672]; 4,4'-sulfonyldiphenol [PMID 34186270]; Arsenic [PMID 25304211]; Arsenic Trioxide [PMID 15894607, 26598702]; FR900359 [PMID 37730182]; N(alpha)-methyl-L-tryptophan [PMID 31054353]; acrolein [PMID 32845096]; all-trans-retinoic acid [PMID 15894607]; aristolochic acid A [PMID 33212167]; arsenite(3-) [PMID 32406909]; azoxystrobin [PMID 33512557]; benzo[a]pyrene [PMID 27901495]; bisphenol A [PMID 30903817]; bisphenol F [PMID 28628672]; cadmium atom [PMID 33040242, 35301059]; cadmium dichloride [PMID 24419708]; caffeine [PMID 35688186]; copper(II) oxide [PMID 25470785]; copper(II) sulfate [PMID 19549813]; deguelin [PMID 33512557]; dexamethasone [PMID 28628672]; dicrotophos [PMID 28302478].
EEF1B2 is affected by doxorubicin [PMID 29385562]; enzyme inhibitor [PMID 23301498]; indometacin [PMID 28628672]; ivermectin [PMID 32959892]; lead(II) chloride [PMID 24419708]; ozone [PMID 32845096]; picoxystrobin [PMID 33512557]; pyrimidifen [PMID 33512557]; quercetin [PMID 19207037]; rotenone [PMID 33512557]; sodium arsenite [PMID 30528433]; valproic acid [PMID 15901671, 23179753, 29154799].
EEF1B2 is in a complex with G3BP1.